Pathway figure: The MEI-1 regulatory pathway
Paper: Regulation of the MEI-1/MEI-2 Microtubule-Severing Katanin Complex in Early Caenorhabditis elegans Development. Sarah M. Beard, et al. G3 (Bethesda). 2016 Oct;6(10):3257-3268. PMC5068946, F1
Text mining of the figure suggests these Caenorhabditis elegans genes: rfl-1, cul-3, mel-26, cul-2, tbb-2, tba-2, mei-2, mei-1, emb-27, mbk-2, egg-3, ppfr-1, hecd-1

Caption: The MEI-1 regulatory pathway. Proteins active in meiosis are in blue and those active in mitosis are in black. During meiosis, the katanin MEI-1/MEI-2 complex is activated by PPFR-1 and HECD-1 and so severs microtubules (MTs). When meiosis is completed, CUL-3/MEL-26 increases and EMB-27/APC/C activates CUL-2/MBK-2, leading to MEI-1 degradation. CUL-2 also functions during meiosis to prevent premature MEL-26 accumulation. RFL-1 and HECD-1 function at both divisions. Dashed lines indicate that interactions may be indirect. Not shown are mitotic translational inhibition of MEI-1 mRNA (messenger RNA) by IFET-1/SPN-2 and OMA-1 or the other PP4 subunits that act with PPFR-1.
